Reaction: Na(+) (MNXM27) [side 1] + (25R)-3alpha,7alpha,12alpha-trihydroxy-5beta-cholestan-26-oate (MNXM730275) [side 1] = Na(+) (MNXM27) [side 2] + (25R)-3alpha,7alpha,12alpha-trihydroxy-5beta-cholestan-26-oate (MNXM730275) [side 2]
Mass and charge balanced. Transport between compartments.
Compounds:
- Na(+) (MNXM27; chebi:29101), Na, charge 1, SMILES [Na+]
- (25R)-3alpha,7alpha,12alpha-trihydroxy-5beta-cholestan-26-oate (MNXM730275; chebi:58734), C27H45O5, charge -1, SMILES C[C@H](CCC[C@@H](C)[C@H]1CC[C@H]2[C@@H]3[C@H](O)C[C@@H]4C[C@H](O)CC[C@]4(C)[C@H]3C[C@H](O)[C@]12C)C(=O)[O-]

The same reaction in each source database:
- BiGG: Sodium [extracellular] + 3alpha,7alpha,12alpha-Trihydroxy-5beta-cholestanoate [extracellular] = Sodium [cytosol] + 3alpha,7alpha,12alpha-Trihydroxy-5beta-cholestanoate [cytosol]
- VMH: Sodium [cytosol] + 3alpha,7alpha,12alpha-Trihydroxy-5beta-cholestanoate [cytosol] => Sodium [extracellular] + 3alpha,7alpha,12alpha-Trihydroxy-5beta-cholestanoate [extracellular]

Names: Transport of 3Alpha, 7Alpha, 12Alpha-Trihydroxy-5Beta-Cholestanoate, Sodium Symport

Source identifiers: BiGG THCHOLSTOICt, VMH THCHOLSTOICt
MetaNetX MNXR162949
